Pathway figure: Hypoxia treatment and resistance training alters microRNA profiling in rats skeletal muscle
Paper: Hypoxia treatment and resistance training alters microRNA profiling in rats skeletal muscle. Tao Mei, et al. Sci Rep. 2024;14:8388. PMC11006875, F5

Caption: Regulatory Signaling Pathway Network Governed by Differentially Expressed miRNAs. (A) Regulatory signaling pathway net-work affected by hypoxia down-regulated miRNAs. (B) Regulatory signaling pathway network affected by hypoxia up-regulated miRNAs. (C) Regulatory signaling pathway network affected by resistance training down-regulated miRNAs under hypoxia.
